MNXR162386: Phosphoserine phosphatase

Reaction: O-phospho-L-serine (MNXM1094062) + H2O (WATER) = L-serine (MNXM737787) + phosphate (MNXM9)
Mass and charge balanced.
EC numbers: 3.1.3.2 (acid phosphatase); 3.1.3.29 (N-acylneuraminate-9-phosphatase); 3.1.3.3 (phosphoserine phosphatase)

The same reaction in each source database:
- BiGG PSP (Phosphoserine phosphatase): Phosphate + L-Serine = H2O H2O + O-Phospho-L-serine
- BiGG PSP_1 (O-phospho-L-serine phosphohydrolase): 2 H+ + Phosphate + L-Serine = H2O H2O + O-Phospho-L-serine
- BiGG PSP_L (Phosphoserine phosphatase (L-serine)): Phosphate + L-Serine = H2O H2O + O-Phospho-L-serine
- BiGG PSP_L_1 (Phosphoserine phosphatase (L-serine)): H+ + Phosphate + L-Serine = H2O H2O + O-Phospho-L-serine
- BiGG PSP_Lpp (Phospho-L-serine phosphatase (periplasmic)): Phosphate + L-Serine = H2O H2O + O-Phospho-L-serine
- BiGG PSP_m (Phosphoserine phosphatase): Phosphate + L-Serine = H2O H2O + O-Phospho-L-serine
- KEGG R00582 (O-phospho-L-serine phosphohydrolase): O-Phospho-L-serine + H2O <=> L-Serine + Orthophosphate
- MetaCyc RXN0-5114: O-phospho-L-serine + H2O => L-serine + phosphate
- Rhea 21208: O-phospho-L-serine + H2O = L-serine + phosphate
- SABIO-RK 10330: H2O + O-Phospho-L-serine = Phosphate + Serine
- SABIO-RK 983: H2O + O-Phospho-L-serine = Phosphate + L-Serine
- ModelSEED rxn00420 (O-phospho-L-serine phosphohydrolase; L-O-Phosphoserine phosphohydrolase; Phosphoserine phosphatase; R00582; phospho-L-serine phosphatase; phosphoserine phosphatase (L-serine); phosphoserinephosphatase-L-serine): H2O + phosphoserine = Phosphate + L-Serine
- ModelSEED rxn26100 (RXN0-5114.d; L-O-Phosphoserine phosphohydrolase; O-phospho-L-serine phosphohydrolase; Phosphoserine phosphatase; phospho-L-serine phosphatase; phosphoserine phosphatase (L-serine); phosphoserinephosphatase-L-serine): H2O + phosphoserine = Phosphate + L-Serine
- ModelSEED rxn29975 (phospho-L-serine phosphatase (periplasmic); L-O-Phosphoserine phosphohydrolase; O-phospho-L-serine phosphohydrolase; PSP_Lpp; Phosphoserine phosphatase; phospho-L-serine phosphatase; phosphoserine phosphatase (L-serine); phosphoserinephosphatase-L-serine): H2O + phosphoserine = Phosphate + L-Serine
- ModelSEED rxn30983 (RXN0-5114; L-O-Phosphoserine phosphohydrolase; O-phospho-L-serine phosphohydrolase; Phosphoserine phosphatase; phospho-L-serine phosphatase; phosphoserine phosphatase (L-serine); phosphoserinephosphatase-L-serine; reac_1154): H2O + phosphoserine = Phosphate + L-Serine
- VMH PSP_L: Water + O-Phospho-L-serine => hydrogenphosphate + L-serine
